RHEA:46608: non-specific serine/threonine protein kinase (part 2 of 10)

- Arabidopsis thaliana (Mouse-ear cress): ZRK4, Serine/threonine-protein kinase ZRK4 (A0A178VE74; by sequence model); CERK1, Chitin elicitor receptor kinase 1 (A8R7E6; experimental; PMID:18042724, PMID:20610395); CARK5, Protein CYTOSOLIC ABA RECEPTOR KINASE 5 (B9DFG5; physiological direction left-to-right; experimental; PMID:35388459); ABC1K7, Protein ACTIVITY OF BC1 COMPLEX KINASE 7, chloroplastic (B9DGY1; by similarity); At1g05700, Probable LRR receptor-like serine/threonine-protein kinase At1g05700 (C0LGD6); At1g06840, Probable LRR receptor-like serine/threonine-protein kinase At1g06840 (C0LGD7); At1g07550, Probable LRR receptor-like serine/threonine-protein kinase At1g07550 (C0LGD8); At1g07560, Probable LRR receptor-like serine/threonine-protein kinase At1g07560 (C0LGD9); At1g07650, Probable LRR receptor-like serine/threonine-protein kinase At1g07650 (C0LGE0); At1g12460, Probable LRR receptor-like serine/threonine-protein kinase At1g12460 (C0LGE4); FEI1, LRR receptor-like serine/threonine-protein kinase FEI 1 (C0LGF4); RGI5, LRR receptor-like serine/threonine-protein kinase RGI5 (C0LGF5; by sequence model); At1g51820, Probable LRR receptor-like serine/threonine-protein kinase At1g51820 (C0LGG3); At1g51860, Probable LRR receptor-like serine/threonine-protein kinase At1g51860 (C0LGG4); At1g51890, Probable LRR receptor-like protein kinase At1g51890 (C0LGG6); At1g53420, Probable LRR receptor-like serine/threonine-protein kinase At1g53420 (C0LGG7); At1g53430, Probable LRR receptor-like serine/threonine-protein kinase At1g53430 (C0LGG8); At1g53440, Probable LRR receptor-like serine/threonine-protein kinase At1g53440 (C0LGG9); At1g56130, Probable LRR receptor-like serine/threonine-protein kinase At1g56130 (C0LGH2); At1g56140, Probable LRR receptor-like serine/threonine-protein kinase At1g56140 (C0LGH3); At1g63430, Probable LRR receptor-like serine/threonine-protein kinase At1g63430 (C0LGH8); At1g67720, Probable LRR receptor-like serine/threonine-protein kinase At1g67720 (C0LGI2); At1g69990, Probable LRR receptor-like serine/threonine-protein kinase At1g69990 (C0LGI5); At1g74360, Probable LRR receptor-like serine/threonine-protein kinase At1g74360 (C0LGJ1); At2g02780, Probable LRR receptor-like serine/threonine-protein kinase At2g02780 (C0LGJ9); At2g16250, Probable LRR receptor-like serine/threonine-protein kinase At2g16250 (C0LGK4); At2g24230, Probable LRR receptor-like serine/threonine-protein kinase At2g24230 (C0LGK9); At2g28960, Probable LRR receptor-like serine/threonine-protein kinase At2g28960 (C0LGL4); FEI2, LRR receptor-like serine/threonine-protein kinase FEI 2 (C0LGL9); LRR-RLK, Probable leucine-rich repeat receptor-like serine/threonine-protein kinase At3g14840 (C0LGN2); MEE39, Probable LRR receptor-like serine/threonine-protein kinase MEE39 (C0LGP2); At3g47570, Probable LRR receptor-like serine/threonine-protein kinase At3g47570 (C0LGP4); IMK3, Probable leucine-rich repeat receptor-like protein kinase IMK3 (C0LGP9); MDIS2, Protein MALE DISCOVERER 2 (C0LGQ4; curator inference); GSO1, LRR receptor-like serine/threonine-protein kinase GSO1 (C0LGQ5; by sequence model); At4g20450, Probable LRR receptor-like serine/threonine-protein kinase At4g20450 (C0LGQ7); GHR1, LRR receptor-like serine/threonine-protein kinase GHR1 (C0LGQ9; experimental; PMID:22730405); RGI3, LRR receptor-like serine/threonine-protein kinase RGI3 (C0LGR3; by sequence model); At4g29180, Probable LRR receptor-like serine/threonine-protein kinase At4g29180 (C0LGR6); At4g31250, Probable LRR receptor-like serine/threonine-protein kinase At4g31250 (C0LGR9); At4g36180, Probable LRR receptor-like serine/threonine-protein kinase At4g36180 (C0LGS2); At4g37250, Probable LRR receptor-like serine/threonine-protein kinase At4g37250 (C0LGS3); At5g10290, Probable LRR receptor-like serine/threonine-protein kinase At5g10290 (C0LGT1); At5g16900, Probable LRR receptor-like serine/threonine-protein kinase At5g16900 (C0LGT5); EFR, LRR receptor-like serine/threonine-protein kinase EFR (C0LGT6; experimental; PMID:18158241, PMID:29649442); PRK1, Pollen receptor-like kinase 1 (C0LGU0; curator inference); At5g37450, Probable LRR receptor-like serine/threonine-protein kinase At5g37450 (C0LGU1); CIK4, Protein CLAVATA3 INSENSITIVE RECEPTOR KINASE 4 (C0LGU5; by similarity); MDIS1, Protein MALE DISCOVERER 1 (C0LGU7; curator inference); At5g48740, Probable LRR receptor-like serine/threonine-protein kinase At5g48740 (C0LGV0); RGI2, LRR receptor-like serine/threonine-protein kinase RGI2 (C0LGV1; by sequence model); PAM74, Probable LRR receptor-like serine/threonine-protein kinase PAM74 (C0LGW2); ERL1, LRR receptor-like serine/threonine-protein kinase ERL1 (C0LGW6); At5g65240, Probable LRR receptor-like serine/threonine-protein kinase At5g65240 (C0LGX1); HSL2, LRR receptor-like serine/threonine-protein kinase HSL2 (C0LGX3); LRK10L-2.6, Protein SUPPRESSOR OF NPR1-1 CONSTITUTIVE 4 (D7SFH9); IRE4, Probable serine/threonine protein kinase IRE4 (F4HPN2; curator inference); LRK10L-1.4, LEAF RUST 10 DISEASE-RESISTANCE LOCUS RECEPTOR-LIKE PROTEIN KINASE-like 1.4 (F4HQ17); LRK10L-2.5, LEAF RUST 10 DISEASE-RESISTANCE LOCUS RECEPTOR-LIKE PROTEIN KINASE-like 2.5 (F4HQ20); LRK10L-2.4, LEAF RUST 10 DISEASE-RESISTANCE LOCUS RECEPTOR-LIKE PROTEIN KINASE-like 2.4 (F4HQ22); LRK10L-2.7, LEAF RUST 10 DISEASE-RESISTANCE LOCUS RECEPTOR-LIKE PROTEIN KINASE-like 2.7 (F4HQ23); MAPKKK3, Mitogen-activated protein kinase kinase kinase 3 (F4HRJ4; by similarity); BSK4, Serine/threonine-protein kinase BSK4 (F4HU55; curator inference); CARK11, Protein CYTOSOLIC ABA RECEPTOR KINASE 11 (F4HWU0; physiological direction left-to-right; experimental; PMID:35388459); IRE3, Probable serine/threonine protein kinase IRE3 (F4HYG2; curator inference); RLK7, Receptor-like protein kinase 7 (F4I2N7; curator inference); BSK7, Serine/threonine-protein kinase BSK7 (F4I3M3; curator inference); LRK10L-1.5, LEAF RUST 10 DISEASE-RESISTANCE LOCUS RECEPTOR-LIKE PROTEIN KINASE-like 1.5 (F4I3V3); RHS3, Serine/threonine-protein kinase RHS3 (F4I4F2; experimental; PMID:16973627); BSK11, Serine/threonine-protein kinase BSK11 (F4I7Y4; curator inference); ILK1, Integrin-linked protein kinase 1 (F4IS56; experimental; PMID:27208244); BUB1, Mitotic checkpoint serine/threonine-protein kinase BUB1 (F4IVI0); PBL36, Serine/threonine-protein kinase PBL36 (F4J0D2; physiological direction left-to-right; by similarity); ZRK7, Serine/threonine-protein kinase ZRK7 (F4J3H7; by sequence model); IREH1, Probable serine/threonine protein kinase IREH1 (F4J6F6; curator inference); PBL23, Probable serine/threonine-protein kinase PBL23 (F4JEQ2; curator inference); PBL20, Probable serine/threonine-protein kinase PBL20 (F4JPX3; curator inference); STY46, Serine/threonine-protein kinase STY46 (F4JTP5; experimental; PMID:17090544); RUK, Serine/threonine-protein kinase RUNKEL (F4JY37; curator inference); PBL13, Serine/threonine-protein kinase PBL13 (F4JZW1; experimental; PMID:26432875); RGI4, Leucine-rich repeat receptor-like serine/threonine-protein kinase RGI4 (F4K6B8; by sequence model); LRK10L-2.2, LEAF RUST 10 DISEASE-RESISTANCE LOCUS RECEPTOR-LIKE PROTEIN KINASE-like 2.2 (F4KA50); LRK10L-2.3, LEAF RUST 10 DISEASE-RESISTANCE LOCUS RECEPTOR-LIKE PROTEIN KINASE-like 2.3 (F4KA51); At1g11050, Probable receptor-like protein kinase At1g11050 (O04086); LECRK52, Putative L-type lectin-domain containing receptor kinase V.2 (O04533); LECRK51, Putative L-type lectin-domain containing receptor kinase V.1 (O04534); ANP1, Mitogen-activated protein kinase kinase kinase ANP1 (O22040); ANP3, Mitogen-activated protein kinase kinase kinase 3 (O22042); BRI1, Protein BRASSINOSTEROID INSENSITIVE 1 (O22476; curator inference); STY8, Serine/threonine-protein kinase STY8 (O22558; experimental; PMID:17090544); LECRK54, L-type lectin-domain containing receptor kinase V.4 (O22833; by sequence model); LECRK53, Probable L-type lectin-domain containing receptor kinase V.3 (O22834); CIPK11, CBL-interacting serine/threonine-protein kinase 11 (O22932); CIPK13, CBL-interacting serine/threonine-protein kinase 13 (O22971); CRK41, Cysteine-rich receptor-like protein kinase 41 (O23081); CRK44, Cysteine-rich receptor-like protein kinase 44 (O23082; by similarity); ASK2, Shaggy-related protein kinase beta (O23145); MPK14, Mitogen-activated protein kinase 14 (O23236); BLUS1, Serine/threonine-protein kinase BLUS1 (O23304); SIK1, Serine/threonine-protein kinase 1 (O24527; experimental; PMID:30212650); BIK1, Serine/threonine-protein kinase BIK1 (O48814; experimental; PMID:24104392); LECRKS2, Receptor like protein kinase S.2 (O48837); PHOT1, Phototropin-1 (O48963; curator inference; PMID:31904040); At2g33170, Probable leucine-rich repeat receptor-like protein kinase At2g33170 (O49318); LECRK72, Probable L-type lectin-domain containing receptor kinase VII.2 (O49445); BAM1, Leucine-rich repeat receptor-like serine/threonine-protein kinase BAM1 (O49545; physiological direction left-to-right; experimental; PMID:34651321, PMID:34935965); CRK27, Cysteine-rich receptor-like protein kinase 27 (O49564); CPK15, Calcium-dependent protein kinase 15 (O49717); PBL2, Probable serine/threonine-protein kinase PBL2 (O49839; curator inference); PBL3, Probable serine/threonine-protein kinase PBL3 (O49840; curator inference); At2g19130, G-type lectin S-receptor-like serine/threonine-protein kinase At2g19130 (O64477); At2g19230, Putative leucine-rich repeat receptor-like serine/threonine-protein kinase At2g19230 (O64556); AUR3, Serine/threonine-protein kinase Aurora-3 (O64629); At2g45590, Receptor-like serine/threonine-protein kinase At2g45590 (O64639); PID, Protein kinase PINOID (O64682); RAF24, RAF-like serine/threonine-protein kinase 24 (O64768; by sequence model); At1g61490, G-type lectin S-receptor-like serine/threonine-protein kinase At1g61490 (O64770); At1g61480, G-type lectin S-receptor-like serine/threonine-protein kinase At1g61480 (O64771); At1g61460, G-type lectin S-receptor-like serine/threonine-protein kinase At1g61460 (O64774); At1g61440, G-type lectin S-receptor-like serine/threonine-protein kinase At1g61440 (O64776); At1g61430, G-type lectin S-receptor-like serine/threonine-protein kinase At1g61430 (O64777); At1g61420, G-type lectin S-receptor-like serine/threonine-protein kinase At1g61420 (O64778); At1g61400, G-type lectin S-receptor-like serine/threonine-protein kinase At1g61400 (O64780); At1g61390, G-type lectin S-receptor-like serine/threonine-protein kinase At1g61390 (O64781); SD129, G-type lectin S-receptor-like serine/threonine-protein kinase SD1-29 (O64782; physiological direction left-to-right; experimental; PMID:31922267); At1g61370, G-type lectin S-receptor-like serine/threonine-protein kinase At1g61370 (O64783); At1g61360, G-type lectin S-receptor-like serine/threonine-protein kinase At1g61360 (O64784); At1g67520, G-type lectin S-receptor-like serine/threonine-protein kinase At1g67520 (O64793); SRK2J, Serine/threonine-protein kinase SRK2J (O64812); CKA4, Casein kinase II subunit alpha-4, chloroplastic (O64816); CKA3, Casein kinase II subunit alpha-3 (O64817; physiological direction left-to-right; by sequence model); LYK4, LysM domain receptor-like kinase 4 (O64825); PBL12, Probable serine/threonine-protein kinase PBL12 (O64842; curator inference); At5g35370, G-type lectin S-receptor-like serine/threonine-protein kinase At5g35370 (O65238); CRK28, Cysteine-rich receptor-like protein kinase 28 (O65405); BAM3, Leucine-rich repeat receptor-like serine/threonine-protein kinase BAM3 (O65440; by similarity); CRK8, Cysteine-rich receptor-like protein kinase 8 (O65468); CRK12, Putative cysteine-rich receptor-like protein kinase 12 (O65472); CRK16, Putative cysteine-rich receptor-like protein kinase 16 (O65476); CRK20, Putative cysteine-rich receptor-like protein kinase 20 (O65479); CRK23, Putative cysteine-rich receptor-like protein kinase 23 (O65482); CRK24, Cysteine-rich receptor-like protein kinase 24 (O65483); PERK14, Proline-rich receptor-like protein kinase PERK14 (O65530); CIPK6, CBL-interacting serine/threonine-protein kinase 6 (O65554); At2g19210, Putative leucine-rich repeat receptor-like protein kinase At2g19210 (O65924); CDKF-1, Cyclin-dependent kinase F-1 (O80345); MKK3, Mitogen-activated protein kinase kinase 3 (O80396); MKK4, Mitogen-activated protein kinase kinase 4 (O80397); HASPIN, Serine/threonine-protein kinase haspin homolog (O80528; curator inference); CRK1, CDPK-related kinase 1 (O80673; experimental; PMID:15196054); CARK3, Protein CYTOSOLIC ABA RECEPTOR KINASE 3 (O80719; by sequence model); MAPKKK17, Mitogen-activated protein kinase kinase kinase 17 (O80888; by similarity); CIPK22, CBL-interacting serine/threonine-protein kinase 22 (O80902); LECRK41, L-type lectin-domain containing receptor kinase IV.1 (O80939); CCR2, Serine/threonine-protein kinase-like protein CCR2 (O80963; experimental; PMID:15549374); At2g28990, Probable leucine-rich repeat receptor-like protein kinase At2g28990 (O81069); LECRK44, L-type lectin-domain containing receptor kinase IV.4 (O81291; by sequence model); LECRK43, L-type lectin-domain containing receptor kinase IV.3 (O81292); MEKK2, Mitogen-activated protein kinase kinase kinase 9 (O81472; by similarity); At4g27290, G-type lectin S-receptor-like serine/threonine-protein kinase At4g27290 (O81832); SD11, G-type lectin S-receptor-like serine/threonine-protein kinase SD1-1 (O81833); SD18, Receptor-like serine/threonine-protein kinase SD1-8 (O81905); B120, G-type lectin S-receptor-like serine/threonine-protein kinase B120 (O81906); SKM1, Leucine-rich repeat receptor-like serine/threonine-protein kinase SKM1 (O82318; curator inference); LRK10L-1.2, LEAF RUST 10 DISEASE-RESISTANCE LOCUS RECEPTOR-LIKE PROTEIN KINASE-like 1.2 (P0C5E2); SRK, G-type lectin S-receptor-like serine/threonine-protein kinase SRK (P0DH86); At1g33260, Probable receptor-like protein kinase At1g33260 (P0DKI6; curator inference); CDKA-1, Cyclin-dependent kinase A-1 (P24100; experimental; PMID:15863515, PMID:16856985); CDKB1-1, Cyclin-dependent kinase B1-1 (P25859); CST, Probable serine/threonine-protein kinase CST (P27450; curator inference); CKL1, Casein kinase 1-like protein 1 (P42158; curator inference); ATPK1, Serine/threonine-protein kinase AtPK1/AtPK6 (P42818); ASK1, Shaggy-related protein kinase alpha (P43288); ASK3, Shaggy-related protein kinase gamma (P43289); SRK2A, Serine/threonine-protein kinase SRK2A (P43291); SRK2G, Serine/threonine-protein kinase SRK2G (P43292); PBL11, Probable serine/threonine-protein kinase PBL11 (P43293; curator inference); MHK, Serine/threonine-protein kinase MHK (P43294); TMK1, Receptor protein kinase TMK1 (P43298; experimental; PMID:1332795, PMID:8224199); PBL10, Probable serine/threonine-protein kinase PBL10 (P46573; curator inference); RLK5, Receptor-like protein kinase 5 (P47735); AFC1, Serine/threonine-protein kinase AFC1 (P51566); AFC2, Serine/threonine-protein kinase AFC2 (P51567); AFC3, Serine/threonine-protein kinase AFC3 (P51568); CIPK15, CBL-interacting serine/threonine-protein kinase 15 (P92937); KIN11, SNF1-related protein kinase catalytic subunit alpha KIN11 (P92958; experimental; PMID:10220464, PMID:17671505); PHOT2, Phototropin-2 (P93025; experimental; PMID:31904040); RKF3, Probable LRR receptor-like serine/threonine-protein kinase RKF3 (P93050); CARK4, Protein CYTOSOLIC ABA RECEPTOR KINASE 4 (P93749; physiological direction left-to-right; experimental; PMID:35388459); SD31, G-type lectin S-receptor-like serine/threonine-protein kinase SD3-1 (P93756); CPK14, Calcium-dependent protein kinase 14 (P93759); CTR1, Serine/threonine-protein kinase CTR1 (Q05609); D6PKL3, Serine/threonine-protein kinase D6PKL3 (Q05999); PBL9, Probable serine/threonine-protein kinase PBL9 (Q06548; curator inference); CPK1, Calcium-dependent protein kinase 1 (Q06850); CKA2, Casein kinase II subunit alpha-2 (Q08466; physiological direction left-to-right; by sequence model); CKA1, Casein kinase II subunit alpha-1 (Q08467; physiological direction left-to-right; experimental; PMID:7696877); CRK13, Cysteine-rich receptor-like protein kinase 13 (Q0PW40); At1g80640, Probable receptor-like protein kinase At1g80640 (Q0V7T5); WAKL18, Wall-associated receptor kinase-like 18 (Q0WNY5); NEK5, Serine/threonine-protein kinase Nek5 (Q0WPH8); PBL7, Probable serine/threonine-protein kinase PBL7 (Q0WRY5; experimental; PMID:21855796); CIK2, Protein CLAVATA3 INSENSITIVE RECEPTOR KINASE 2 (Q0WVM4; physiological direction left-to-right; experimental; PMID:34651321, PMID:34935965); PBL27, Serine/threonine-protein kinase PBL27 (Q1PDV6; experimental; PMID:27679653); CPK18, Calcium-dependent protein kinase 18 (Q1PE17); PBL24, Probable serine/threonine-protein kinase PBL24 (Q1PE89; curator inference); PERK3, Proline-rich receptor-like protein kinase PERK3 (Q1PEM5); AGC1-7, Serine/threonine-protein kinase AGC1-7 (Q1PFB9; experimental; PMID:16973627); CPK19, Calcium-dependent protein kinase 19 (Q1PFH8); HT1, Serine/threonine/tyrosine-protein kinase HT1 (Q2MHE4; experimental; PMID:16518390, PMID:27694184, PMID:27923039, PMID:29101334); TIO, Serine/threonine-protein kinase TIO (Q2QAV0); WNK9, Probable serine/threonine-protein kinase WNK9 (Q2V338); CDKB1-2, Cyclin-dependent kinase B1-2 (Q2V419); CIPK3, CBL-interacting serine/threonine-protein kinase 3 (Q2V452); CPK9, Calcium-dependent protein kinase 9 (Q38868); CPK4, Calcium-dependent protein kinase 4 (Q38869); CPK2, Calcium-dependent protein kinase 2 (Q38870); CPK5, Calcium-dependent protein kinase 5 (Q38871); CPK6, Calcium-dependent protein kinase 6 (Q38872); CPK7, Calcium-dependent protein kinase 7 (Q38873); KIN10, SNF1-related protein kinase catalytic subunit alpha KIN10 (Q38997; experimental; PMID:10220464, PMID:17671505); MEKK1, Mitogen-activated protein kinase kinase kinase 1 (Q39008; experimental; PMID:23857079); ASK6, Shaggy-related protein kinase zeta (Q39010); ASK7, Shaggy-related protein kinase eta (Q39011; experimental; PMID:11847343, PMID:12428015, PMID:22466366); ASK9, Shaggy-related protein kinase iota (Q39012; experimental; PMID:23496207); CPK11, Calcium-dependent protein kinase 11 (Q39016); ASK10, Shaggy-related protein kinase kappa (Q39019); MPK1, Mitogen-activated protein kinase 1 (Q39021); MPK2, Mitogen-activated protein kinase 2 (Q39022); MPK3, Mitogen-activated protein kinase 3 (Q39023; experimental; PMID:12220631, PMID:15500467, PMID:21276203); MPK4, Mitogen-activated protein kinase 4 (Q39024; experimental; PMID:10036776, PMID:10759527); MPK5, Mitogen-activated protein kinase 5 (Q39025); MPK6, Mitogen-activated protein kinase 6 (Q39026; experimental; PMID:10713056, PMID:10717008, PMID:11123804, PMID:11500556, PMID:11577197, PMID:12220631, PMID:12628921, PMID:15225555, PMID:15500467, PMID:21276203); MPK7, Mitogen-activated protein kinase 7 (Q39027); ATPK2, Serine/threonine-protein kinase AtPK2/AtPK19 (Q39030); CKL11, Casein kinase 1-like protein 11 (Q39050; curator inference); SD17, Receptor-like serine/threonine-protein kinase SD1-7 (Q39086; experimental; PMID:18552232, PMID:8811866); D6PKL2, Serine/threonine-protein kinase D6PKL2 (Q39183); WAK1, Wall-associated receptor kinase 1 (Q39191); SRK2D, Serine/threonine-protein kinase SRK2D (Q39192); SRK2I, Serine/threonine-protein kinase SRK2I (Q39193); RLK1, G-type lectin S-receptor-like serine/threonine-protein kinase RLK1 (Q39202); SD22, G-type lectin S-receptor-like serine/threonine-protein kinase SD2-2 (Q39203; experimental); TOUSLED, Serine/threonine-protein kinase TOUSLED (Q39238); LECRK110, Putative L-type lectin-domain containing receptor kinase I.10 (Q3E884); ANX2, Receptor-like protein kinase ANXUR2 (Q3E8W4); CPK34, Calcium-dependent protein kinase 34 (Q3E9C0); CRK21, Cysteine-rich receptor-like protein kinase 21 (Q3E9X6); At2g30940, Putative receptor-like protein kinase At2g30940 (Q3EBR4); LRK10L-2.8, LEAF RUST 10 DISEASE-RESISTANCE LOCUS RECEPTOR-LIKE PROTEIN KINASE-like 2.8 (Q3ECH2); At1g01540, Probable serine/threonine-protein kinase At1g01540 (Q3EDL4); ERECTA, LRR receptor-like serine/threonine-protein kinase ERECTA (Q42371); CPK12, Calcium-dependent protein kinase 12 (Q42396); CPK8, Calcium-dependent protein kinase 8 (Q42438); CPK3, Calcium-dependent protein kinase 3 (Q42479; by sequence model); PDPK2, 3-phosphoinositide-dependent protein kinase 2 (Q4V3C8); GRIK2, Serine/threonine-protein kinase GRIK2 (Q5HZ38); PBL4, Probable serine/threonine-protein kinase PBL4 (Q5PP29; curator inference); CKL13, Casein kinase 1-like protein 13 (Q5XF24; curator inference); At5g57670, Probable receptor-like serine/threonine-protein kinase At5g57670 (Q5XF57); PBL18, Probable serine/threonine-protein kinase PBL18 (Q5XF79; curator inference); PID2, Protein kinase PINOID 2 (Q64FQ2); LECRK64, Lectin-domain containing receptor kinase VI.4 (Q66GN2); AUR2, Serine/threonine-protein kinase Aurora-2 (Q683C9); WNK11, Probable serine/threonine-protein kinase WNK11 (Q6ICW6); At4g34500, Probable receptor-like serine/threonine-protein kinase At4g34500 (Q6NKZ9); CPK32, Calcium-dependent protein kinase 32 (Q6NLQ6; curator inference); CRK22, Cysteine-rich receptor-like protein kinase 22 (Q6NQ87); ERL2, LRR receptor-like serine/threonine-protein kinase ERL2 (Q6XAT2); LECRK12, Probable L-type lectin-domain containing receptor kinase I.2 (Q7FK82; by sequence model); WAKL2, Wall-associated receptor kinase-like 2 (Q7X8C5); CPK16, Calcium-dependent protein kinase 16 (Q7XJR9); PRK2, Pollen receptor-like kinase 2 (Q84JQ4; curator inference); MPK17, Mitogen-activated protein kinase 17 (Q84M93); PBL28, Probable serine/threonine-protein kinase PBL28 (Q84M95; curator inference); CDKE-1, Cyclin-dependent kinase E-1 (Q84TI6); CIPK26, CBL-interacting serine/threonine-protein kinase 26 (Q84VQ3); MPS1, Serine/threonine-protein kinase MPS1 (Q84VX4; curator inference); PUB33, U-box domain-containing protein 33 (Q8GUH1); CRK19, Cysteine-rich receptor-like protein kinase 19 (Q8GWJ7); PERK5, Proline-rich receptor-like protein kinase PERK5 (Q8GX23); WAKL6, Wall-associated receptor kinase-like 6 (Q8GXQ3); PBL8, Probable serine/threonine-protein kinase PBL8 (Q8GXZ3; curator inference); CRK45, Cysteine-rich receptor-like protein kinase 45 (Q8GY82; experimental; PMID:22225700); CRK10, Cysteine-rich receptor-like protein kinase 10 (Q8GYA4); WAKL21, Wall-associated receptor kinase-like 21 (Q8GYF5); MPK12, Mitogen-activated protein kinase 12 (Q8GYQ5; experimental; PMID:19000167, PMID:27923039); HPCA1, Leucine-rich repeat receptor protein kinase HPCA1 (Q8GZ99; physiological direction left-to-right; experimental; PMID:32076270); PBL1, Probable serine/threonine-protein kinase PBL1 (Q8H186; curator inference); CRK14, Cysteine-rich receptor-like protein kinase 14 (Q8H199); RBK1, Receptor-like cytosolic serine/threonine-protein kinase RBK1 (Q8H1D6); PBL17, Probable serine/threonine-protein kinase PBL17 (Q8H1E3; curator inference); CARK7, Protein CYTOSOLIC ABA RECEPTOR KINASE 7 (Q8H1G6; physiological direction left-to-right; experimental; PMID:35388459); SZE1, Serine/threonine-protein kinase SZE1 (Q8L617; experimental; PMID:30947022); CRK17, Cysteine-rich receptor-like protein kinase 17 (Q8L710); CRK7, Cysteine-rich receptor-like protein kinase 7 (Q8L7G3); At5g18500, Probable receptor-like protein kinase At5g18500 (Q8LEB6); CDKB2-1, Cyclin-dependent kinase B2-1 (Q8LF80); CDKB2-2, Cyclin-dependent kinase B2-2 (Q8LG64); CKL4, Casein kinase 1-like protein 4 (Q8LPI7; experimental; PMID:23897926); CKL6, Casein kinase 1-like protein 6 (Q8LPJ1; experimental; PMID:16126836); SERK5, Somatic embryogenesis receptor kinase 5 (Q8LPS5); WNK7, Probable serine/threonine-protein kinase WNK7 (Q8LST2); CIPK1, CBL-interacting serine/threonine-protein kinase 1 (Q8RWC9; experimental; PMID:22253446); ABC1K1, Protein ACTIVITY OF BC1 COMPLEX KINASE 1, chloroplastic (Q8RWG1; experimental; PMID:24267661); YAK1, Dual specificity protein kinase YAK1 homolog (Q8RWH3; experimental; PMID:26452715); CPK29, Calcium-dependent protein kinase 29 (Q8RWL2); STY17, Serine/threonine-protein kinase STY17 (Q8RWL6; experimental; PMID:17090544); ALE2, Receptor-like serine/threonine-protein kinase ALE2 (Q8RWW0; experimental; PMID:17376810); KOC1, Protein KINASE OF THE OUTER CHLOROPLAST MEMBRANE 1 (Q8RWX4; experimental; PMID:28283569); SD25, G-type lectin S-receptor-like serine/threonine-protein kinase SD2-5 (Q8RWZ5); NEK3, Serine/threonine-protein kinase Nek3 (Q8RX66); CRK18, Cysteine-rich receptor-like protein kinase 18 (Q8RX80); RBK2, Receptor-like cytosolic serine/threonine-protein kinase RBK2 (Q8RXC8); WNK10, Probable serine/threonine-protein kinase WNK10 (Q8RXE5); MKK5, Mitogen-activated protein kinase kinase 5 (Q8RXG3; experimental; PMID:11875555); NEK4, Serine/threonine-protein kinase Nek4 (Q8RXT4); WAKL22, Wall-associated receptor kinase-like 22 (Q8RY17); CIK6, Protein CLAVATA3 INSENSITIVE RECEPTOR KINASE 6 (Q8RY65; experimental; PMID:15489295); WAKL14, Wall-associated receptor kinase-like 14 (Q8RY67); PUB34, U-box domain-containing protein 34 (Q8S8S7); WNK6, Probable serine/threonine-protein kinase WNK6 (Q8S8Y8); WNK2, Serine/threonine-protein kinase WNK2 (Q8S8Y9); CRK29, Cysteine-rich receptor-like protein kinase 29 (Q8S9L6); WAKL10, Wall-associated receptor kinase-like 10 (Q8VYA3); LRK10L-1.3, LEAF RUST 10 DISEASE-RESISTANCE LOCUS RECEPTOR-LIKE PROTEIN KINASE-like 1.3 (Q8VYG0); CKL12, Casein kinase 1-like protein 12 (Q8VYK9; curator inference); CIK3, Protein CLAVATA3 INSENSITIVE RECEPTOR KINASE 3 (Q8VYT3; by similarity); NCRK, Receptor-like serine/threonine-protein kinase NCRK (Q8VYY5); ASK5, Shaggy-related protein kinase epsilon (Q8VZD5); ZRK3, Serine/threonine-protein kinase ZRK3 (Q8VZF4; by sequence model); MIK2, MDIS1-interacting receptor like kinase 2 (Q8VZG8; curator inference); CRCK2, Calmodulin-binding receptor-like cytoplasmic kinase 2 (Q8VZJ9); CIPK25, CBL-interacting serine/threonine-protein kinase 25 (Q8W1D5); PEPKR2, Serine/threonine-protein kinase PEPKR2 (Q8W490); CRK15, Cysteine-rich receptor-like protein kinase 15 (Q8W4G6); CPK13, Calcium-dependent protein kinase 13 (Q8W4I7); MPK16, Mitogen-activated protein kinase 16 (Q8W4J2); BSK3, Serine/threonine-protein kinase BSK3 (Q8W4L3; curator inference); CDKC-2, Cyclin-dependent kinase C-2 (Q8W4P1); At5g63710, Probable LRR receptor-like serine/threonine-protein kinase At5g63710 (Q8W4S5); GRIK1, Serine/threonine-protein kinase GRIK1 (Q93V58); CIPK23, CBL-interacting serine/threonine-protein kinase 23 (Q93VD3; experimental; PMID:22253446); IRE1B, Serine/threonine-protein kinase/endoribonuclease IRE1b (Q93VJ2); PPCK2, Phosphoenolpyruvate carboxylase kinase 2 (Q93VK0; experimental); ABC1K8, Protein ACTIVITY OF BC1 COMPLEX KINASE 8, chloroplastic (Q93Y08; by similarity); CRPK1, Cold-responsive protein kinase 1 (Q93YN1; experimental; PMID:28344081); CKL3, Casein kinase 1-like protein 3 (Q93Z18; experimental; PMID:23897926); BHP, Serine/threonine-protein kinase 12 (Q93Z30; by similarity); CIK1, Protein CLAVATA3 INSENSITIVE RECEPTOR KINASE 1 (Q93ZS4; physiological direction left-to-right; experimental; PMID:34651321, PMID:34935965); At2g40860/At2g40870, Protein kinase and PP2C-like domain-containing protein (Q940A2); SRK2E, Serine/threonine-protein kinase SRK2E (Q940H6; experimental; PMID:12468729, PMID:12514244, PMID:19955427, PMID:26943172, PMID:30361234); BSK1, Serine/threonine-protein kinase BSK1 (Q944A7; experimental; PMID:23532072); WNK8, Serine/threonine-protein kinase WNK8 (Q944Q0); MKK1, Mitogen-activated protein kinase kinase 1 (Q94A06); SERK1, Somatic embryogenesis receptor kinase 1 (Q94AG2; by sequence model); At5g20050, Probable receptor-like protein kinase At5g20050 (Q94C25); CIPK17, CBL-interacting serine/threonine-protein kinase 17 (Q94C40); CIPK21, CBL-interacting serine/threonine-protein kinase 21 (Q94CG0); BAK1, BRASSINOSTEROID INSENSITIVE 1-associated receptor kinase 1 (Q94F62; by sequence model); LECRK55, L-type lectin-domain containing receptor kinase V.5 (Q96285; experimental; PMID:8637009); ASK8, Shaggy-related protein kinase theta (Q96287); CRCK3, Calmodulin-binding receptor-like cytoplasmic kinase 3 (Q9ASQ5); RFK1, Probable LRR receptor-like serine/threonine-protein kinase At1g29720 (Q9ASQ6); CIPK10, CBL-interacting serine/threonine-protein kinase 10 (Q9C562); MPK18, Mitogen-activated protein kinase 18 (Q9C5C0); MAPKKK5, Mitogen-activated protein kinase kinase kinase 5 (Q9C5H5; experimental; PMID:27679653); IRE1A, Serine/threonine-protein kinase/endoribonuclease IRE1a (Q9C5S2); CRK5, Cysteine-rich receptor-like protein kinase 5 (Q9C5S8); CRK6, Cysteine-rich receptor-like protein kinase 6 (Q9C5S9); PERK10, Proline-rich receptor-like protein kinase PERK10 (Q9C660); LRK10L-1.1, LEAF RUST 10 DISEASE-RESISTANCE LOCUS RECEPTOR-LIKE PROTEIN KINASE-like 1.1 (Q9C6K9); CPK33, Calcium-dependent protein kinase 33 (Q9C6P3; curator inference); PSY1R, Tyrosine-sulfated glycopeptide receptor 1 (Q9C7S5; curator inference); PERK15, Proline-rich receptor-like protein kinase PERK15 (Q9C821); WAG1, Serine/threonine-protein kinase WAG1 (Q9C8M5); SRK2B, Serine/threonine-protein kinase SRK2B (Q9C958); WAKL9, Wall-associated receptor kinase-like 9 (Q9C9L5); CDKD-2, Cyclin-dependent kinase D-2 (Q9C9M7); CDKD-1, Cyclin-dependent kinase D-1 (Q9C9U2); MPK15, Mitogen-activated protein kinase 15 (Q9C9U4); SIS8, Probable serine/threonine-protein kinase SIS8 (Q9C9U5; curator inference); CRK43, Cysteine-rich receptor-like protein kinase 43 (Q9CAC3; by similarity); YDA, Mitogen-activated protein kinase kinase kinase YODA (Q9CAD5; experimental; PMID:22307275); At1g72540, Putative receptor-like protein kinase At1g72540 (Q9CAH1); CKL2, Casein kinase 1-like protein 2 (Q9CAI5; curator inference); CRK3, Cysteine-rich receptor-like protein kinase 3 (Q9CAL2); CRK2, Cysteine-rich receptor-like protein kinase 2 (Q9CAL3); PERK13, Proline-rich receptor-like protein kinase PERK13 (Q9CAL8); NEK2, Serine/threonine-protein kinase Nek2 (Q9CAU7); WNK1, Serine/threonine-protein kinase WNK1 (Q9CAV6); PBS1, Serine/threonine-protein kinase PBS1 (Q9FE20; experimental; PMID:11359614); PR5K, PR5-like receptor kinase (Q9FF29; experimental; PMID:8637920); LRK10L-2.1, LEAF RUST 10 DISEASE-RESISTANCE LOCUS RECEPTOR-LIKE PROTEIN KINASE-like 2.1 (Q9FF31); CKL7, Casein kinase 1-like protein 7 (Q9FFH8; curator inference); SRK2H, Serine/threonine-protein kinase SRK2H (Q9FFP9); PERK8, Proline-rich receptor-like protein kinase PERK8 (Q9FFW5); LECRKS5, Probable L-type lectin-domain containing receptor kinase S.5 (Q9FG33); D6PK, Serine/threonine-protein kinase D6PK (Q9FG74; experimental; PMID:19168677); CBC2, Serine/threonine-protein kinase 52 (Q9FGB1; experimental; PMID:29101334); CDKG1, Cyclin-dependent kinase G1 (Q9FGW5); BSK8, Serine/threonine-protein kinase BSK8 (Q9FHD7; curator inference); LECRKS7, Probable L-type lectin-domain containing receptor kinase S.7 (Q9FHG4; by sequence model); LECRKS6, L-type lectin-domain containing receptor kinase S.6 (Q9FHX3; by sequence model); LECRK22, Putative L-type lectin-domain containing receptor kinase II.2 (Q9FIF0); LECRK21, Probable L-type lectin-domain containing receptor kinase II.1 (Q9FIF1); TDR, Leucine-rich repeat receptor-like protein kinase TDR (Q9FII5); CCR4, Serine/threonine-protein kinase-like protein CCR4 (Q9FIJ6; experimental; PMID:15549374); BSK5, Serine/threonine-protein kinase BSK5 (Q9FIL1; curator inference); CRCK1, Calmodulin-binding receptor-like cytoplasmic kinase 1 (Q9FIL7); CRK4, CDPK-related kinase 4 (Q9FIM9); CRLK1, Calcium/calmodulin-regulated receptor-like kinase 1 (Q9FIU5; experimental; PMID:20026608); GSO2, LRR receptor-like serine/threonine-protein kinase GSO2 (Q9FIZ3; by sequence model); CIPK20, CBL-interacting serine/threonine-protein kinase 20 (Q9FJ54); CIPK19, CBL-interacting serine/threonine-protein kinase 19 (Q9FJ55); LECRK111, Putative L-type lectin-domain containing receptor kinase I.11 (Q9FJI4); MKK6, Mitogen-activated protein kinase kinase 6 (Q9FJV0); CAMRLK, Calmodulin-binding receptor kinase CaMRLK (Q9FK63; experimental; PMID:14720124); PUB51, U-box domain-containing protein 51 (Q9FKG5); PUB52, U-box domain-containing protein 52 (Q9FKG6); ATR, Serine/threonine-protein kinase ATR (Q9FKS4); CPK28, Calcium-dependent protein kinase 28 (Q9FKW4; experimental; PMID:25525792); FLS2, LRR receptor-like serine/threonine-protein kinase FLS2 (Q9FL28); At5g24080, G-type lectin S-receptor-like serine/threonine-protein kinase At5g24080 (Q9FLV4); KIN12, SNF1-related protein kinase catalytic subunit alpha KIN12 (Q9FLZ3; curator inference); PBL16, Probable serine/threonine-protein kinase PBL16 (Q9FM85; curator inference); CPK17, Calcium-dependent protein kinase 17 (Q9FMP5); At5g23170, Serine/threonine-protein kinase-like protein At5g23170 (Q9FMY3); PSKR2, Phytosulfokine receptor 2 (Q9FN37); At5g59680, Probable LRR receptor-like serine/threonine-protein kinase At5g59680 (Q9FN93); At5g59670, Receptor-like protein kinase At5g59670 (Q9FN94); CRK42, Cysteine-rich receptor-like protein kinase 42 (Q9FNE1); EDR1, Serine/threonine-protein kinase EDR1 (Q9FPR3; experimental; PMID:12492839); TOR, Serine/threonine-protein kinase TOR (Q9FR53; by similarity); PXL1, Leucine-rich repeat receptor-like protein kinase PXL1 (Q9FRS6); ASK4, Shaggy-related protein kinase delta (Q9FVS6); MKK9, Mitogen-activated protein kinase kinase 9 (Q9FX43); CRK8, CDPK-related kinase 8 (Q9FX86); At1g49730, Probable receptor-like protein kinase At1g49730 (Q9FX99); RKF1, Probable LRR receptor-like serine/threonine-protein kinase RFK1 (Q9FXF2; experimental; PMID:9687063); KEG, E3 ubiquitin-protein ligase KEG (Q9FY48); TMK2, Receptor-like kinase TMK2 (Q9FYK0; curator inference); ANP2, Mitogen-activated protein kinase kinase kinase 2 (Q9FZ36); PEPR2, Leucine-rich repeat receptor-like protein kinase PEPR2 (Q9FZ59); At1g51880, Probable LRR receptor-like serine/threonine-protein kinase At1g51880 (Q9FZB1); At1g51810, Probable LRR receptor-like serine/threonine-protein kinase At1g51810 (Q9FZB8); CIPK24, CBL-interacting serine/threonine-protein kinase 24 (Q9LDI3; experimental; PMID:22253446); CRK31, Putative cysteine-rich receptor-like protein kinase 31 (Q9LDM5); CRK33, Putative cysteine-rich receptor-like protein kinase 33 (Q9LDN1); CRK34, Cysteine-rich receptor-like protein kinase 34 (Q9LDQ3; by similarity); CRK32, Putative cysteine-rich receptor-like protein kinase 32 (Q9LDS6); CRK30, Putative cysteine-rich receptor-like protein kinase 30 (Q9LDT0); PBL21, Probable serine/threonine-protein kinase PBL21 (Q9LDZ5; curator inference); IRE, Probable serine/threonine protein kinase IRE (Q9LE81; curator inference); LECRK56, Putative L-type lectin-domain containing receptor kinase V.6 (Q9LEA3); CRK7, CDPK-related kinase 7 (Q9LET1); CIPK5, CBL-interacting serine/threonine-protein kinase 5 (Q9LEU7); KIPK1, Serine/threonine-protein kinase KIPK1 (Q9LFA2); At3g53590, Putative leucine-rich repeat receptor-like serine/threonine-protein kinase At3g53590 (Q9LFG1); LECRK81, L-type lectin-domain containing receptor kinase VIII.1 (Q9LFH9); PBL34, Serine/threonine-protein kinase PBL34 (Q9LFP7; physiological direction left-to-right; experimental; PMID:31922267, PMID:34935965); CIK5, Protein CLAVATA3 INSENSITIVE RECEPTOR KINASE 5 (Q9LFS4; experimental; PMID:15489295, PMID:19492062); CDKC-1, Cyclin-dependent kinase C-1 (Q9LFT8); CRLK2, Calcium/calmodulin-regulated receptor-like kinase 2 (Q9LFV3); NEK7, Serine/threonine-protein kinase Nek7 (Q9LHI7); RGI1, LRR receptor-like serine/threonine-protein kinase RGI1 (Q9LHP4; by sequence model); At3g21340, Receptor-like protein kinase At3g21340 (Q9LIG2); M3KE1, MAP3K epsilon protein kinase 1 (Q9LJD8; by similarity); BRL3, Receptor-like protein kinase BRI1-like 3 (Q9LJF3); CRK2, CDPK-related kinase 2 (Q9LJL9); IKU2, Receptor-like protein kinase HAIKU2 (Q9LJM4); PRK4, Pollen receptor-like kinase 4 (Q9LJY0; curator inference); PERK2, Proline-rich receptor-like protein kinase PERK2 (Q9LK03); TMK4, Receptor-like kinase TMK4 (Q9LK43; curator inference); MPK8, Mitogen-activated protein kinase 8 (Q9LM33); CRK1, Cysteine-rich receptor-like protein kinase 1 (Q9LMB9); MPK11, Mitogen-activated protein kinase 11 (Q9LMM5); WAK4, Wall-associated receptor kinase 4 (Q9LMN6); WAK5, Wall-associated receptor kinase 5 (Q9LMN7); WAK3, Wall-associated receptor kinase 3 (Q9LMN8); WAK2, Wall-associated receptor kinase 2 (Q9LMP1); CDKD-3, Cyclin-dependent kinase D-3 (Q9LMT0); WAKL13, Putative wall-associated receptor kinase-like 13 (Q9LMT9); WAKL11, Putative wall-associated receptor kinase-like 11 (Q9LN59); At1g35710, Probable leucine-rich repeat receptor-like protein kinase At1g35710 (Q9LP24); CIPK18, CBL-interacting serine/threonine-protein kinase 18 (Q9LP51); MKK7, Mitogen-activated protein kinase kinase 7 (Q9LPQ3); PRK5, Pollen receptor-like kinase 5 (Q9LPT1; curator inference); At1g11410, G-type lectin S-receptor-like serine/threonine-protein kinase At1g11410 (Q9LPZ3); SD113, G-type lectin S-receptor-like serine/threonine-protein kinase SD1-13 (Q9LPZ9; experimental; PMID:19071125); MKK10, Mitogen-activated protein kinase kinase 10 (Q9LQM8); PBL5, Probable serine/threonine-protein kinase PBL5 (Q9LQQ8; curator inference); MPK13, Mitogen-activated protein kinase 13 (Q9LQQ9); At3g17420, Probable receptor-like protein kinase At3g17420 (Q9LRP3); PBL25, Probable serine/threonine-protein kinase PBL25 (Q9LRY1; curator inference); BSK2, Serine/threonine-protein kinase BSK2 (Q9LS26; curator inference); PERK6, Putative proline-rich receptor-like protein kinase PERK6 (Q9LS95); CDG1, Serine/threonine-protein kinase CDG1 (Q9LSE1; experimental; PMID:21855796); OXI1, Serine/threonine-protein kinase OXI1 (Q9LSF1; experimental; PMID:14749726, PMID:21276203); LECRK92, L-type lectin-domain containing receptor kinase IX.2 (Q9LSL5; by sequence model); LECRK19, L-type lectin-domain containing receptor kinase I.9 (Q9LSR8; by sequence model); LECRK18, L-type lectin-domain containing receptor kinase I.8 (Q9LSR9; by sequence model); LECRK17, L-type lectin-domain containing receptor kinase I.7 (Q9LSS0; by sequence model); WAKL16, Putative wall-associated receptor kinase-like 16 (Q9LSV3); CKL8, Casein kinase 1-like protein 8 (Q9LSX4; curator inference); NEK6, Serine/threonine-protein kinase Nek6 (Q9LT35); UCNL, Serine/threonine-protein kinase UCNL (Q9LT38; by similarity); At5g49770, Probable leucine-rich repeat receptor-like protein kinase At5g49770 (Q9LT96); PBL19, Probable serine/threonine-protein kinase PBL19 (Q9LTC0; curator inference); AGC1-5, Serine/threonine-protein kinase AGC1-5 (Q9LTW5; experimental; PMID:16973627); PUB53, Putative U-box domain-containing protein 53 (Q9LU47); MPK19, Mitogen-activated protein kinase 19 (Q9LUC3); WAG2, Serine/threonine-protein kinase WAG2 (Q9LUL2); CARK1, Protein CYTOSOLIC ABA RECEPTOR KINASE 1 (Q9LUT0; physiological direction left-to-right; experimental; PMID:35388459); MPK9, Mitogen-activated protein kinase 9 (Q9LV37); PERK1, Proline-rich receptor-like protein kinase PERK1 (Q9LV48); WNK4, Probable serine/threonine-protein kinase WNK4 (Q9LVL5); At5g63930, Probable leucine-rich repeat receptor-like protein kinase At5g63930 (Q9LVP0); CKL10, Casein kinase 1-like protein 10 (Q9LW62; curator inference); CES101, G-type lectin S-receptor-like serine/threonine-protein kinase CES101 (Q9LW83); ACR4, Serine/threonine-protein kinase-like protein ACR4 (Q9LX29; experimental; PMID:12900442, PMID:15549374); GCN2, eIF-2-alpha kinase GCN2 (Q9LX30; by similarity); LECRK91, L-type lectin-domain containing receptor kinase IX.1 (Q9LXA5; by sequence model); IRK, Probable LRR receptor-like serine/threonine-protein kinase IRK (Q9LY03; curator inference); CCR3, Putative serine/threonine-protein kinase-like protein CCR3 (Q9LY50); EMS1, Leucine-rich repeat receptor protein kinase EMS1 (Q9LYN8); CIPK2, CBL-interacting serine/threonine-protein kinase 2 (Q9LYQ8); LECRK82, L-type lectin-domain containing receptor kinase VIII.2 (Q9LYX1; by sequence model); PCRK2, Serine/threonine-protein kinase PCRK2 (Q9LZF8; curator inference; PMID:27208222); WAKL20, Wall-associated receptor kinase-like 20 (Q9LZM4); CRK4, Cysteine-rich receptor-like protein kinase 4 (Q9LZU4); STN8, Serine/threonine-protein kinase STN8, chloroplastic (Q9LZV4); CIPK14, CBL-interacting serine/threonine-protein kinase 14 (Q9LZW4); LECRK63, Lectin-domain containing receptor kinase VI.3 (Q9M020); LECRK62, L-type lectin-domain containing receptor kinase VI.2 (Q9M021; by sequence model); AUR1, Serine/threonine-protein kinase Aurora-1 (Q9M077); WAKL17, Wall-associated receptor kinase-like 17 (Q9M092); VPS15, Serine/threonine-protein kinase VPS15 (Q9M0E5; by sequence model); CRK46, Cysteine-rich receptor-like protein kinase 46 (Q9M0G5; by similarity); MIK1, MDIS1-interacting receptor like kinase 1 (Q9M0G7; curator inference); MEKK3, Mitogen-activated protein kinase kinase kinase 3 (Q9M0T3; by similarity); CRK25, Cysteine-rich receptor-like protein kinase 25 (Q9M0X5); CPK23, Calcium-dependent protein kinase 23 (Q9M101); LECRK16, Probable L-type lectin-domain containing receptor kinase I.6 (Q9M1G3); LECRK15, Probable L-type lectin-domain containing receptor kinase I.5 (Q9M1G4); PRK3, Pollen receptor-like kinase 3 (Q9M1L7; curator inference); CARK2, Protein CYTOSOLIC ABA RECEPTOR KINASE 2 (Q9M1Q2; physiological direction left-to-right; experimental; PMID:35388459); MPK10, Mitogen-activated protein kinase 10 (Q9M1Z5); LECRK58, Putative L-type lectin-domain containing receptor kinase V.8 (Q9M1Z9); LECRKS4, L-type lectin-domain containing receptor kinase S.4 (Q9M2S4; by sequence model); BAM2, Leucine-rich repeat receptor-like serine/threonine-protein kinase BAM2 (Q9M2Z1; by similarity); BSK6, Serine/threonine-protein kinase BSK6 (Q9M324; curator inference); WAKL15, Wall-associated receptor kinase-like 15 (Q9M342); LECRK42, L-type lectin-domain containing receptor kinase IV.2 (Q9M345; by sequence model); LECRK14, Putative L-type lectin-domain containing receptor kinase I.4 (Q9M3D7); LECRK13, L-type lectin-domain containing receptor kinase I.3 (Q9M3D8; experimental; PMID:15067507); LECRK11, Putative L-type lectin-domain containing receptor kinase I.1 (Q9M3E5; by sequence model); ATM, Serine/threonine-protein kinase ATM (Q9M3G7); MKK8, Mitogen-activated protein kinase kinase 8 (Q9M8J5); At1g68400, Probable leucine-rich repeat receptor-like protein kinase At1g68400 (Q9M9C5); LECRKS1, L-type lectin-domain containing receptor kinase S.1 (Q9M9E0; by sequence model); SRK2C, Serine/threonine-protein kinase SRK2C (Q9M9E9); At1g14390, Probable LRR receptor-like serine/threonine-protein kinase At1g14390 (Q9M9S4); CPK10, Calcium-dependent protein kinase 10 (Q9M9V8); ABC1K3, Protein ACTIVITY OF BC1 COMPLEX KINASE 3, chloroplastic (Q9MA15; experimental; PMID:23632854); CIPK9, CBL-interacting serine/threonine-protein kinase 9 (Q9MAM1); STN7, Serine/threonine-protein kinase STN7, chloroplastic (Q9S713); CCR1, Serine/threonine-protein kinase-like protein CCR1 (Q9S7D9; experimental; PMID:15549374); RPK2, LRR receptor-like serine/threonine-protein kinase RPK2 (Q9S7I6); MKK2, Mitogen-activated protein kinase kinase 2 (Q9S7U9; experimental; PMID:15225555); SD16, Receptor-like serine/threonine-protein kinase SD1-6 (Q9S972; experimental; PMID:18552232); WAKL5, Wall-associated receptor kinase-like 5 (Q9S9M1); WAKL4, Wall-associated receptor kinase-like 4 (Q9S9M2); WAKL3, Wall-associated receptor kinase-like 3 (Q9S9M3); WAKL1, Wall-associated receptor kinase-like 1 (Q9S9M5); LECRK71, L-type lectin-domain containing receptor kinase VII.1 (Q9S9U1); CPK31, Calcium-dependent protein kinase 31 (Q9S9V0); WAKL8, Wall-associated receptor kinase-like 8 (Q9SA25); At1g80870, Putative receptor-like protein kinase At1g80870 (Q9SAH3); RAF20, RAF-like serine/threonine-protein kinase 20 (Q9SAJ2; by sequence model); CRK5, CDPK-related kinase 5 (Q9SCS2); WNK5, Probable serine/threonine-protein kinase WNK5 (Q9SCU5); FER, Receptor-like protein kinase FERONIA (Q9SCZ4); At3g47110, Putative receptor-like protein kinase At3g47110 (Q9SD62); CIPK16, CBL-interacting serine/threonine-protein kinase 16 (Q9SEZ7); PCRK1, Serine/threonine-protein kinase PCRK1 (Q9SF86; experimental; PMID:25711411); MAP3KE2, MAP3K epsilon protein kinase 2 (Q9SFB6; by similarity); PBL26, Probable serine/threonine-protein kinase PBL26 (Q9SFT7; curator inference); PBL22, Probable serine/threonine-protein kinase PBL22 (Q9SFX0; curator inference); CRK6, CDPK-related kinase 6 (Q9SG12); At1g28390, Serine/threonine-protein kinase-like protein At1g28390 (Q9SGN7); HSL1, Receptor-like protein kinase HSL1 (Q9SGP2); PERK11, Putative proline-rich receptor-like protein kinase PERK11 (Q9SGY7); At1g17230, Leucine-rich repeat receptor-like serine/threonine-protein kinase At1g17230 (Q9SHI2); At2g04300, Putative leucine-rich repeat receptor-like serine/threonine-protein kinase At2g04300 (Q9SI06); PBL6, Probable serine/threonine-protein kinase PBL6 (Q9SIB6; curator inference); PIX13, Probable serine/threonine-protein kinase PIX13 (Q9SII6; curator inference); CPK24, Calcium-dependent protein kinase 24 (Q9SIQ7); TMK3, Receptor-like kinase TMK3 (Q9SIT1; curator inference); CPK25, Calcium-dependent protein kinase 25 (Q9SJ61); At2g42960, Probable receptor-like protein kinase At2g42960 (Q9SJG2); MPK20, Mitogen-activated protein kinase 20 (Q9SJG9); KIPK2, Serine/threonine-protein kinase KIPK2 (Q9SJM3); SOBIR1, Leucine-rich repeat receptor-like serine/threonine/tyrosine-protein kinase SOBIR1 (Q9SKB2; experimental; PMID:20081191); SERK4, Somatic embryogenesis receptor kinase 4 (Q9SKG5; experimental; PMID:19105183, PMID:19124768); NEK1, Serine/threonine-protein kinase Nek1 (Q9SLI2); SRK2F, Serine/threonine-protein kinase SRK2F (Q9SMQ4); CIPK12, CBL-interacting serine/threonine-protein kinase 12 (Q9SN43); At3g46340, Putative receptor-like protein kinase At3g46340 (Q9SNA3); MAPKKK20, Mitogen-activated protein kinase kinase kinase 20 (Q9SND6; experimental; PMID:27913741, PMID:28848569); PPCK1, Phosphoenolpyruvate carboxylase kinase 1 (Q9SPK4; experimental); ANX1, Receptor-like protein kinase ANXUR1 (Q9SR05); LECRK61, Probable L-type lectin-domain containing receptor kinase VI.1 (Q9SR87); PBL35, Serine/threonine-protein kinase PBL35 (Q9SRH7; physiological direction left-to-right; experimental; PMID:34935965); CBC1, Serine/threonine-protein kinase 54 (Q9SSA4; experimental; PMID:29101334); CPK30, Calcium-dependent protein kinase 30 (Q9SSF8); PEPR1, Leucine-rich repeat receptor-like protein kinase PEPR1 (Q9SSL9); LECRKS3, Receptor like protein kinase S.3 (Q9STF0); At4g25390, Receptor-like serine/threonine-protein kinase At4g25390 (Q9STJ8); WNK3, Probable serine/threonine-protein kinase WNK3 (Q9STK6); CIPK8, CBL-interacting serine/threonine-protein kinase 8 (Q9STV4); D6PKL1, Serine/threonine-protein kinase D6PKL1 (Q9SUA3); CIPK4, CBL-interacting serine/threonine-protein kinase 4 (Q9SUL7); At3g51990, Serine/threonine-protein kinase-like protein At3g51990 (Q9SV05); At4g10390, Probable receptor-like protein kinase At4g10390 (Q9SV83); ZRK1, Serine/threonine-protein kinase ZRK1 (Q9SVY5; by sequence model); PUB35, U-box domain-containing protein 35 (Q9SW11); PERK9, Proline-rich receptor-like protein kinase PERK9 (Q9SX31); CARK10, Protein CYTOSOLIC ABA RECEPTOR KINASE 10 (Q9SX57; by sequence model); At1g11280, G-type lectin S-receptor-like serine/threonine-protein kinase At1g11280 (Q9SXB3); At1g11300, G-type lectin S-receptor-like serine/threonine-protein kinase At1g11300 (Q9SXB4); At1g11303, G-type lectin S-receptor-like serine/threonine-protein kinase At1g11303 (Q9SXB5); At1g11330, G-type lectin S-receptor-like serine/threonine-protein kinase At1g11330 (Q9SXB8); At1g61610, Putative G-type lectin S-receptor-like serine/threonine-protein kinase At1g61610 (Q9SY89); PBL15, Probable serine/threonine-protein kinase PBL15 (Q9SY91; curator inference); At1g61550, G-type lectin S-receptor-like serine/threonine-protein kinase At1g61550 (Q9SY95); At1g61500, G-type lectin S-receptor-like serine/threonine-protein kinase At1g61500 (Q9SYA0); UNC, Serine/threonine-protein kinase UCN (Q9SYB9; experimental; PMID:22927420); At1g78530, Receptor-like serine/threonine-protein kinase At1g78530 (Q9SYM9); CLV1, Receptor protein kinase CLAVATA1 (Q9SYQ8; physiological direction left-to-right; experimental; PMID:34651321, PMID:34935965); CRK40, Cysteine-rich receptor-like protein kinase 40 (Q9SYS3); CRK39, Putative cysteine-rich receptor-like protein kinase 39 (Q9SYS7); LECRK59, L-type lectin-domain containing receptor kinase V.9 (Q9SZD5); CPK26, Calcium-dependent protein kinase 26 (Q9SZM3); At4g11900, G-type lectin S-receptor-like serine/threonine-protein kinase At4g11900 (Q9T058); CRK26, Cysteine-rich receptor-like protein kinase 26 (Q9T0J1); CRK36, Cysteine-rich receptor-like protein kinase 36 (Q9XEC6; experimental; PMID:22225700); CRK37, Cysteine-rich receptor-like protein kinase 37 (Q9XEC7); CRK38, Cysteine-rich receptor-like protein kinase 38 (Q9XEC8); PDPK1, 3-phosphoinositide-dependent protein kinase 1 (Q9XF67; experimental; PMID:15358101); VIK, Serine/threonine-protein kinase VIK (Q9XI87; experimental; PMID:19000166, PMID:21838775); PERK7, Proline-rich receptor-like protein kinase PERK7 (Q9XI96); SERK2, Somatic embryogenesis receptor kinase 2 (Q9XIC7; by sequence model); At1g34300, G-type lectin S-receptor-like serine/threonine-protein kinase At1g34300 (Q9XID3); CIPK7, CBL-interacting serine/threonine-protein kinase 7 (Q9XIW0); PERK4, Proline-rich receptor-like protein kinase PERK4 (Q9ZNQ8; experimental; PMID:19566594); CRK11, Cysteine-rich receptor-like protein kinase 11 (Q9ZP16); BRL2, Serine/threonine-protein kinase BRI1-like 2 (Q9ZPS9; experimental; PMID:12417696, PMID:19000166); STY13, Serine/threonine-protein kinase STY13 (Q9ZQ31; experimental; PMID:16429265); At2g14440, Putative leucine-rich repeat receptor-like serine/threonine-protein kinase At2g14440 (Q9ZQQ7); At2g14510, Leucine-rich repeat receptor-like serine/threonine-protein kinase At2g14510 (Q9ZQR3); At4g03230, G-type lectin S-receptor-like serine/threonine-protein kinase At4g03230 (Q9ZR08); LECRK57, L-type lectin-domain containing receptor kinase V.7 (Q9ZR79; by sequence model); RPK1, Probable LRR receptor-like serine/threonine-protein kinase RPK1 (Q9ZRF9); CPK21, Calcium-dependent protein kinase 21 (Q9ZSA2); CPK22, Calcium-dependent protein kinase 22 (Q9ZSA3); CPK27, Calcium-dependent protein kinase 27 (Q9ZSA4); RKS1, G-type lectin S-receptor-like serine/threonine-protein kinase RKS1 (Q9ZT07); ZAR1, Receptor protein kinase-like protein ZAR1 (Q9ZU46; curator inference); PERK12, Proline-rich receptor-like protein kinase PERK12 (Q9ZUE0); RIPK, Serine/threonine-protein kinase RIPK (Q9ZUF4; curator inference; PMID:21320696); At2g24130, Putative leucine-rich repeat receptor-like serine/threonine-protein kinase At2g24130 (Q9ZUI0); CKL5, Casein kinase 1-like protein 5 (Q9ZUP4; curator inference); CRK3, CDPK-related kinase 3 (Q9ZUZ2; experimental); CPK20, Calcium-dependent protein kinase 20 (Q9ZV15); At1g54610, Probable serine/threonine-protein kinase At1g54610 (Q9ZVM9); MAPKKK18, Mitogen-activated protein kinase kinase kinase 18 (Q9ZVP5; experimental; PMID:25680457, PMID:26443375); PSKR1, Phytosulfokine receptor 1 (Q9ZVR7; experimental; PMID:21504901); CKL9, Casein kinase 1-like protein 9 (Q9ZWB3; experimental; PMID:7527390); BRL1, Serine/threonine-protein kinase BRI1-like 1 (Q9ZWC8)
